Kinase: MELK (maternal embryonic leucine zipper kinase)
Species: Homo sapiens
Database: PhosphoSitePlus kinase-substrate dataset
Notation: residue and position, then seven residues on each side, with modifiable residues in lower case

Substrates (11):
- CDC25B (cell division cycle 25B): S169 VLRNItNsQAPDGRR in M-inducer_phosp (in vivo and in vitro); S323 QRLFRsPsMPCsVIR in M-inducer_phosp (in vitro)
- CDKN1A (cyclin dependent kinase inhibitor 1A): T55 RWNFDFVtEtPLEGD in CDI (in vivo and in vitro, mouse kinase)
- EIF4B (eukaryotic translation initiation factor 4B): S406 RPRERHPsWRsEEtQ (in vivo and in vitro); S422 RERsRtGsEssQtGt (in vitro)
- EZH2 (enhancer of zeste 2 polycomb repressive complex 2 subunit): S220 RPPRKFPsDKIFEAI in PRC2_HTH_1 (in vivo and in vitro)
- MELK (maternal embryonic leucine zipper kinase): T539 RGLDkVItVLtRsKR (in vitro); T387 DLSTGAAtPRTsQFT (in vivo); T494 TGtDkLMtGVIsPER (in vivo and in vitro); S431 ENVytPKsAVkNEEy (in vivo and in vitro); T398 sQFTkYWtEsNGVEs (in vivo and in vitro); T167 NkDyHLQtCCGsLAY in Pkinase (in vivo and in vitro); S171 HLQtCCGsLAYAAPE in Pkinase (in vitro); S405 tEsNGVEsksLtPAL (in vivo); T409 GVEsksLtPALCRtP (in vivo); S356 DIKSNNWsLEDVTAs (in vivo and in vitro); Y438 sAVkNEEyFMFPEPK (in vivo); S529 KGAkVFGsLERGLDk (in vivo and in vitro); Y367 VTAsDKNyVAGLIDY (in vivo); S505 sPERRCRsVELDLNQ (in vivo and in vitro); S407 sNGVEsksLtPALCR (in vitro); S336 PVRLRLssFsCGQAs (in vitro); S343 sFsCGQAsAtPFtDI (in vivo and in vitro); S391 GAAtPRTsQFTkYWt (in vitro); Y163 kPKGNkDyHLQtCCG in Pkinase (in vitro); S253 VDPKKRIsMkNLLNH in Pkinase (in vitro); T56 sDLPRIktEIEALkN in Pkinase (in vitro)
- PDPK1 (3-phosphoinositide dependent protein kinase 1): T354 WENLHQQtPPKLTAY (in vitro, mouse kinase)
- SMAD2 (SMAD family member 2): S245 NQsMDTGsPAELsPT (in vivo and in vitro, mouse kinase)
- SMAD3 (SMAD family member 3): S204 NHSMDAGsPNLsPNP (in vivo and in vitro, mouse kinase)
- SMAD4 (SMAD family member 4): S343 GETFKVPsSCPIVTV in MH2 (in vivo and in vitro, mouse kinase)
- SMAD7 (SMAD family member 7): T96 EADLKALtHSVLkKL in MH1 (in vivo and in vitro, mouse kinase)
- TXN (thioredoxin): T76 CEVKCMPtFQFFkKG in Thioredoxin (in vivo and in vitro, mouse kinase)
